Candidate Homo sapiens genes, from OCR of the figure and alias matching: ACE, GPR142, ACE2

Caption: The schematic diagram of the regulation of intestinal ACE2 on islet function. ① The expression of ACE2 can significantly inhibit the activation of the RAS in IECs, alleviate oxidative damage and inflammatory responses, modulate the gut microbiota and improve intestinal barrier function and absorption capabilities; ② ACE2 and B0AT1 form heterodimer structures on the luminal surface of intestinal epithelial cells and regulate the transport and absorption of Trp; ③ Once Trp is transported into the IECs via the B0AT1/ACE2 transporter, it can activate the mTOR signalling pathway, which regulates the expression of antimicrobial peptides and α‐defensins, thereby influencing the composition of the gut microbiota and maintaining intestinal homeostasis； ④ Trp can both act on the intestine to promote the secretion of enteroendocrine hormones and circulate to the pancreas to stimulate the secretion of endogenous GLP‐1 in islets, and regulate the function of islet cells. ACE2, Angiotensin‐converting enzyme 2; ACE, Angiotensin‐converting enzyme; Ang1‐7, Angiotensin 1–7; AngII, Angiotensin II; B0AT1, Neutral amino acid transporter; GLP‐1, Glucagon‐like peptide 1; GPR142, G‐protein coupled receptor 142; Trp, Tryptophan
Paper: The role of gut–islet axis in pancreatic islet function and glucose homeostasis. Qi Chen, et al. Diabetes Obes Metab. 2025 Feb 06;27(4). PMC11885102, F4
Pathway figure: Schematic diagram of the regulation of intestinal ACE2 on islet function
